(R)-mevalonate biosynthesis in Catharanthus roseus (Madagascar periwinkle) (Vinca rosea)

Class: Metabolic intermediate biosynthesis

Sub-pathway: (R)-mevalonate from acetyl-CoA
Step 3 of 3: 3-hydroxy-3-methylglutaryl-coenzyme A reductase, gene HMGR, UniProt Q03163, EC 1.1.1.34
  (R)-mevalonate + 2 NADP(+) + CoA = (3S)-3-hydroxy-3-methylglutaryl-CoA + 2 NADPH + 2 H(+) [RHEA:15989]
  Location: Endoplasmic reticulum membrane; Multi-pass membrane protein
